RHEA:31855: achilleol B synthase

Enzyme classification: EC 5.4.99.48, achilleol B synthase
Equation: (S)-2,3-epoxysqualene = achilleol B
Left side:
- (S)-2,3-epoxysqualene: CHEBI:15441; formula C30H50O, charge 0; SMILES CC(C)=CCC/C(C)=C/CC/C(C)=C/CC/C=C(\C)CC/C=C(\C)CC[C@@H]1OC1(C)C
Right side:
- achilleol B: CHEBI:63461; formula C30H50O, charge 0; SMILES C=C1CC[C@H](O)C(C)(C)[C@@H]1CC/C(C)=C/CCC1=C(C)CC[C@@]2(C)CCC(C)(C)C[C@@H]12
Reaction SMILES (left to right): CC(C)=CCC/C(C)=C/CC/C(C)=C/CC/C=C(\C)CC/C=C(\C)CC[C@@H]1OC1(C)C>>[H][C@@]12CC(C)(C)CC[C@]1(C)CCC(C)=C2CC/C=C(\C)CC[C@]1([H])C(=C)CC[C@H](O)C1(C)C
Status: approved, chemically balanced.
Cross-references: KEGG R09908; MetaCyc RXN-12843

Enzymes curated in Swiss-Prot (1 proteins, 1 organisms):
- Oryza sativa subsp. japonica (Rice): Os11g0285000, Achilleol B synthase (Q2R712; experimental; PMID:21526825)

Literature: PMID:21526825
